AMPK signaling pathway in macrophages and fibroblasts cross-talk
Fibroblasts in heterotopic ossification: mechanisms and therapeutic targets. Jia-xin Li, et al. Int J Biol Sci. 2025;21(2). PMC11705629, F5

AMPK signaling pathway in macrophages and fibroblasts cross-talk. Activation of AMPK inhibits macrophage recruitment and activity, the progression of the inflammatory state via NF-κB signaling pathway inhibition, the fibrotic processes through Smad signaling suppression, and directly curtails osteogenesis of precursor cells by obstructing the mTOR signaling. (Created in BioRender.com)

Automatic matches of the figure's words to Homo sapiens gene names (unchecked): SMAD7, SMURF2, SMAD4, SMAD2, SMAD3, CSF1, CCL2, MTOR, TSC2
